Relations of Homo sapiens FOXRED2 in Comparative Toxicogenomics Database, through Pathway Commons
This database curates links between chemicals and genes. Its gene-to-gene pairs are inferred by rule, often only because both genes are linked to the same chemical, so the cited papers may not show a direct effect.

FOXRED2 has its expression controlled by NOG [PMID 27188386].
FOXRED2 is affected by 2-methylcholine [PMID 21179406]; Arsenic Trioxide [PMID 15761015]; Copper [PMID 20971185]; Delta(9)-tetrahydrocannabinol [PMID 29691375]; N(alpha)-methyl-L-tryptophan [PMID 31054353]; Resveratrol [PMID 19167446]; all-trans-retinoic acid [PMID 23724009, 33167477]; benzo[a]pyrene [PMID 27901495, 30157460]; bisphenol A [PMID 29275510, 30816183, 30903817, 32528016]; cisplatin [PMID 27392435, 27594783]; copper(II) sulfate [PMID 19549813]; coumestrol [PMID 19167446]; cyclosporin A [PMID 25562108]; dicrotophos [PMID 28302478]; disodium selenite [PMID 18175754]; dorsomorphin [PMID 27188386]; doxorubicin [PMID 29803840]; entinostat [PMID 26272509, 27188386]; folic acid [PMID 21867686, 25629700]; lead(0) [PMID 19921347]; methotrexate [PMID 24449571]; sodium arsenite [PMID 29319823, 34032870]; sunitinib [PMID 31533062]; testosterone [PMID 33359661]; valproic acid [PMID 29154799].